Phosphatidic Acids
Cavia porcellus, Comparative Toxicogenomics Database, MeSH D010712

Effects on cell and tissue processes:
- [Sarin results in decreased phospholipid homeostasis] which results in increased abundance of Phosphatidic Acids, in Hippocampus (PMID 33253782)
